EC 1.14.15.45: 4-hydroxy-3-polyprenylbenzoate 5-hydroxylase

Class: Oxidoreductases (EC 1.-.-.-) > Acting on paired donors, with incorporation or reduction of molecular oxygen. The oxygen incorporated need not be derived from O2 (EC 1.14.-.-) > With reduced iron-sulfur protein as one donor, and incorporation of one atom of oxygen (EC 1.14.15.-)
Reaction catalysed:
- a 4-hydroxy-3-(all-trans-polyprenyl)benzoate + 2 reduced [2Fe-2S]-[ferredoxin] + O2 + 2 H(+) = a 3,4-dihydroxy-5-(all-trans-polyprenyl)benzoate + 2 oxidized [2Fe-2S]-[ferredoxin] + H2O
Rhea reactions: 4-hydroxy-3-(all-trans-hexaprenyl)benzoate + 2 reduced [2Fe-2S]-[ferredoxin] + O2 + 2 H(+) = 3,4-dihydroxy-5-(all-trans-hexaprenyl)benzoate + 2 oxidized [2Fe-2S]-[ferredoxin] + H2O (RHEA:20361); a 4-hydroxy-3-(all-trans-polyprenyl)benzoate + 2 reduced [2Fe-2S]-[ferredoxin] + O2 + 2 H(+) = a 3,4-dihydroxy-5-(all-trans-polyprenyl)benzoate + 2 oxidized [2Fe-2S]-[ferredoxin] + H2O (RHEA:81195); 4-hydroxy-3-(all-trans-heptaprenyl)benzoate + 2 reduced [2Fe-2S]-[ferredoxin] + O2 + 2 H(+) = 3,4-dihydroxy-5-(all-trans-heptaprenyl)benzoate + 2 oxidized [2Fe-2S]-[ferredoxin] + H2O (RHEA:81247); 4-hydroxy-3-(all-trans-octaprenyl)benzoate + 2 reduced [2Fe-2S]-[ferredoxin] + O2 + 2 H(+) = 3,4-dihydroxy-5-(all-trans-octaprenyl)benzoate + 2 oxidized [2Fe-2S]-[ferredoxin] + H2O (RHEA:81251); 4-hydroxy-3-(all-trans-nonaprenyl)benzoate + 2 reduced [2Fe-2S]-[ferredoxin] + O2 + 2 H(+) = 3,4-dihydroxy-5-(all-trans-nonaprenyl)benzoate + 2 oxidized [2Fe-2S]-[ferredoxin] + H2O (RHEA:81255); 4-hydroxy-3-(all-trans-decaprenyl)benzoate + 2 reduced [2Fe-2S]-[ferredoxin] + O2 + 2 H(+) = 3,4-dihydroxy-5-(all-trans-decaprenyl)benzoate + 2 oxidized [2Fe-2S]-[ferredoxin] + H2O (RHEA:81259)
Comments:
- The enzyme, found in eukaryotes, is involved in the biosynthesis of ubiquinone.
- The vertebrate enzyme catalyzes two hydroxylations in the pathway at the positions meta to the prenyl side chain (the other hydroxylation is classified as EC 1.14.15.46).
- The number of isoprenoid subunits in the side chain varies in different species.
- The enzyme does not have any specificity concerning the length of the polyprenyl tail, and accepts tails of various lengths with similar efficiency.
Cofactors recorded on its proteins: FAD (11)
Pathways recorded on its proteins:
- Cofactor biosynthesis; ubiquinone biosynthesis (11)

Swiss-Prot proteins (11 in 11 organisms):
- Bos taurus (Bovine): COQ6 (Q2KIL4)
- Caenorhabditis elegans: coq-6 (O01884)
- Danio rerio (Zebrafish) (Brachydanio rerio): coq6 (F1RAX8)
- Dictyostelium discoideum (Social amoeba): coq6 (Q54EN1)
- Drosophila melanogaster (Fruit fly): Coq6 (Q9VMQ5)
- Homo sapiens (Human): COQ6 (Q9Y2Z9)
- Mus musculus (Mouse): Coq6 (Q8R1S0)
- Rattus norvegicus (Rat): Coq6 (Q68FU7)
- Saccharomyces cerevisiae (strain ATCC 204508 / S288c) (Baker's yeast): COQ6 (P53318)
- Schizosaccharomyces pombe (strain 972 / ATCC 24843) (Fission yeast): coq6 (Q9Y7Z9)
- Xenopus tropicalis (Western clawed frog) (Silurana tropicalis): coq6 (Q6DF46)
